Pathway: pentose phosphate pathway
Organism: Legionella pneumophila (strain Paris)

Class: Carbohydrate degradation

Sub-pathway: D-ribose 5-phosphate from D-ribulose 5-phosphate (non-oxidative stage)
Step 1 of 1: Ribose-5-phosphate isomerase A, gene rpiA (lpp0108), UniProt Q5X8Y4, EC 5.3.1.6
  aldehydo-D-ribose 5-phosphate = D-ribulose 5-phosphate [RHEA:14657]
  Evidence for the pathway: by sequence model
